A KEGG ortholog group

Pathways
- Two-component system (map02020)

This ortholog is hexose phosphate transport regulatory protein HptA.
KEGG ortholog K25211
Symbol: hptA

Cross-references
- COG: COG1840

References
- Yang Y et al. Regulatory mechanism of the three-component system HptRSA in glucose-6-phosphate uptake in Staphylococcus aureus. Med Microbiol Immunol 205:241-53 (2016) PMID:26711125
